Pathway figure: Resistance to BRAF-targeted therapy
Paper: Clinical Relevance of BRAF V600E Mutation Status in Brain Tumors with a Focus on a Novel Management Algorithm. Adam Kowalewski, et al. Target Oncol. 2020;15(4):531-540. PMC7434793, Fig. 1
Text mining of the figure suggests these Homo sapiens genes: EGF, EGFR, BRAF, KIAA1549, MTOR

Caption: Mechanisms of resistance to BRAF-targeted therapy. V600E and KIAA1549-BRAF fusion lead to constitutive activation of MAPK signaling in tumor cells. MAPK phosphorylates downstream nuclear effectors that ultimately enhance cell survival and proliferation. One recognized mechanism of resistance to BRAF inhibition is the upregulation of CRAF, which activates MAPK through MEK. Concurrent inhibition of MEK overcomes this resistance. Both RAF and MEK inhibition, as well as EGFR gain-of-function mutation contribute to amplification of the PI3K/AKT/mTOR pathway that represents another mechanism of resistance to BRAF-targeted therapy. EGF epidermal growth factor, EGFR epidermal growth factor receptor, MAPK mitogen-activated protein kinase, MEK MAPK kinase, mTOR mammalian target of rapamycin, PI3K phosphoinositide 3-kinase, RAS rat sarcoma protein
